hanpo-GEM: Mannose type O-glycan biosynthesis
Organism: Ogataea polymorpha
1 reaction and 4 genes.

1. dolichyl-phosphate-mannose--protein mannosyltransferase (r_0362), EC 2.4.1.109
   dolichyl D-mannosyl phosphate → dolichyl phosphate + H+ + mannan  (endoplasmic reticulum)
   Genes: ((Hanpo2_17349 or Hanpo2_86070) and Hanpo2_17001) or Hanpo2_17001 or Hanpo2_23163 or (Hanpo2_17349 or Hanpo2_86070)

Genes: Hanpo2_17349, Hanpo2_86070, Hanpo2_17001, Hanpo2_23163